MNXR103876: RE3337

Reaction: 3(S),12(R)-dihydroxy-5-oxo-eicosa-8E,10E,14Z-trienoyl-CoA (MNXM162895) = 5-oxo-12(R)-hydroxy-eicosa-2E,8E,10E,14Z-tetraenoyl-CoA (MNXM163214) + H2O (WATER)
Mass and charge balanced.
Compounds:
- 3(S),12(R)-dihydroxy-5-oxo-eicosa-8E,10E,14Z-trienoyl-CoA (MNXM162895; biggM:CE5344), C41H62N7O20P3S, charge -4, SMILES CCCCCC=CC[C@@H](O)C=CC=CCCC(=O)C[C@H](O)CC(=O)SCCN=C([O-])CCN=C([O-])C(O)C(C)(C)COP(=O)(O)OP(=O)(O)OC[C@@H]1O[C@H](N2C=NC3=C(N)N=CN=C32)[C@H](O)[C@@H]1OP(=O)([O-])[O-]
- 5-oxo-12(R)-hydroxy-eicosa-2E,8E,10E,14Z-tetraenoyl-CoA (MNXM163214; biggM:CE5347), C41H60N7O19P3S, charge -4, SMILES CCCC[C@@H](O)/C=C\CC/C=C/C=C/CCC(=O)C/C=C/C(=O)SCCNC(=O)CCNC(=O)C(O)C(C)(C)COP(=O)([O-])OP(=O)([O-])OCC1O[C@H](N2C=NC3=C2N=CN=C3N)C(O)C1OP(=O)([O-])[O-]
- H2O (WATER; mnx:WATER), H2O, charge 0, SMILES [H]O[H]

The same reaction in each source database:
- BiGG RE3337M (RE3337): 3(S),12(R)-dihydroxy-5-oxo-eicosa-8E,10E,14Z-trienoyl-CoA = H2O H2O + 5-oxo-12(R)-hydroxy-eicosa-2E,8E,10E,14Z-tetraenoyl-CoA
- BiGG RE3337X (RE3337): 3(S),12(R)-dihydroxy-5-oxo-eicosa-8E,10E,14Z-trienoyl-CoA = H2O H2O + 5-oxo-12(R)-hydroxy-eicosa-2E,8E,10E,14Z-tetraenoyl-CoA
